Organism: Salmonella arizonae (strain ATCC BAA-731 / CDC346-86 / RSK2980)

Regulator: HTH-type transcriptional repressor PurR, gene purR (SARI_01552), UniProt A9MEJ1
  Function: Is the main repressor of the genes involved in the de novo synthesis of purine nucleotides, regulating purB, purC, purEK, purF, purHD, purL, purMN and guaBA expression. PurR is allosterically activated to bind its cognate DNA by binding the purine corepressors, hypoxanthine or guanine, thereby effecting transcription repression.

Pathway: purine nucleotide biosynthesis (purine metabolism) in Salmonella arizonae (strain ATCC BAA-731 / CDC346-86 / RSK2980).
